circumsporozoite protein
KEGG ortholog K13836
Symbol: CSP

## Pathways
- Malaria (map05144)

## Functional classification
- KEGG Orthology (KO) > Brite Hierarchies > Protein families: signaling and cellular processes > Glycosaminoglycan binding proteins
- Glycosaminoglycan binding proteins > Heparan sulfate / Heparin > Microbial pathogens

## References
- Dame JB et al. Structure of the gene encoding the immunodominant surface antigen on the sporozoite of the human malaria parasite Plasmodium falciparum. Science 225:593-9 (1984) PMID:6204383
